Curated chemical-gene interactions, Comparative Toxicogenomics Database
Organism: Homo sapiens

Effects on cell and tissue processes:
- [Zoledronic Acid affects regulation of cellular metabolic process] which results in decreased abundance of the compound, in Kidney Tubules, Proximal, Epithelial Cells, Cell Line (PMID 28871336)

Compound: aminoimidazole ribotide (MeSH C024828)
